11-Hydroxyjasmonates (cpd21790) in ModelSEED biochemistry

formula C12H17O4, charge -1, mass 226.0; SMILES CC(O)/C=C\CC1C(=O)CCC1CC(=O)[O-]; InChIKey KLPBEXRQJBKPDM-IHWYPQMZSA-M

Synonyms: an 11-OHJA; an 11-hydroxy-JA; an 11-hydroxyjasmonate; an 11-hydroxyjasmonic acid; {2-[(2Z)-4-hydroxypent-2-en-1-yl]-3-oxocyclopentyl}acetate

MetaCyc 11-Hydroxyjasmonates; ChEBI 136812

Formed in:
- H2O + Jasmonate <=> 2 H+ + 11-Hydroxyjasmonates (rxn20925)
Consumed in:
- 3-phosphoadenylylsulfate + 11-Hydroxyjasmonates <=> Adenosine 3-5-bisphosphate + H+ + CPD-11256 (rxn20926, EC 2.8.2.-)